Adrenergic Alpha-1 Pathway Is Associated with Hypertension among Nigerians in a Pathway-focused Analysis
Adrenergic Alpha-1 Pathway Is Associated with Hypertension among Nigerians in a Pathway-focused Analysis. Nicholas P. Reder, et al. PLoS One. 2012;7(5):e37145. PMC3353888, F1

Regulators are in circles. TH, tyrosine hydroxylase; DDC, dopa decarboxylase; DBH, dopamine beta hydroxylase; PNMT, phenylethanolamine N-methyltransferase; ADRA1A, ADRA1B, ADRA1D, adrenergic alpha 1 receptors; GNAQ, guanine nucleotide binding protein, Q; GNA11, guanine nucleotide binding protein, alpha 11; PLCB3, phospholipase C, beta 3; ITPR1, inositol 1,4,5-triphosphate receptor, type 1; POMC, proopiomelanocortin; COMT, catechol-o-methyltransferase; MAO, monoamine oxidase; RGS 2,4,5, regulator of g-protein signaling.

Candidate Homo sapiens genes, from OCR of the figure and alias matching: POMC, TH, DDC, DBH, COMT, PNMT, GNAQ, GNA11, ADRA1A, ADRA1B
